The Helical Peptide-based Potassium Carrier (HPK+C) Family (TC 2.B.121)
============================================================

Transporter Classification Database family. Class 2: Electrochemical Potential-driven Transporters; subclass 2.B: Nonribosomally synthesized porters.

The Helical Peptide-based Potassium Carrier (HPK+C) Family Lee et al. 2019 designed and synthesized a series of helical peptide-based potassium carriers 3a–3d which display rapid potassium ion transport kinetics and high potassium ion selectivity in liposomal assays (Yuan et al. 2024). These artificial carriers induce potassium ion efflux from cells, resulting in subsequent elevation of intracellular calcium levels, calpain activation, and endoplasmic reticulum (ER) stress induction. The stressed ER further elicited oxidative stress in mitochondria, enhanced reactive oxygen species production, incurred mitochondrial damage, and triggered caspase-dependent apoptotic signaling. Notably, among these peptide carriers, 3b exhibited potent anti-tumour activities both in in vitro and in vivo tumour models (Lee et al. 2019).